CHRNA1 (cholinergic receptor, nicotinic, alpha 1 (muscle))
Signalling relations curated in SPIKE. Organism: Homo sapiens.

Upstream: KDM1A inhibits (-) CHRNA1 [Shi 2004, PMID 15620353]